MNXR109931: beta-1,3-galactosyl-O-glycosyl-glycoprotein beta-1,3-N-acetylglucosaminyltransferase

Reaction: UDP (MNXM1102130) + G00209 (MNXM13350) = UDP-N-acetyl-D-glucosamine (MNXM736712) + G00025 (MNXM739585)
Not balanced or not checked.
EC numbers: 2.4.1.146 (beta-1,3-galactosyl-O-glycosyl-glycoprotein beta-1,3-N-acetylglucosaminyltransferase)

The same reaction in each source database:
- KEGG R05901: UDP-N-acetyl-D-glucosamine + G00025 <=> UDP + G00209
